MNXR201523: reaction in the MetaNetX namespace

Reaction: alpha-D-mannose 1-phosphate + (2R)-3-phospho-glyceroyl phosphate = H(+) + (2R)-3-phosphoglycerate + alpha-D-mannose 1,6-bisphosphate
Mass and charge balanced.

The same reaction in each source database:
- Rhea 70907: (2R)-3-phospho-glyceroyl phosphate + alpha-D-mannose 1-phosphate = alpha-D-mannose 1,6-bisphosphate + (2R)-3-phosphoglycerate + H(+)
